tert-butylphenyl diphenyl phosphate
Mus musculus, Comparative Toxicogenomics Database, MeSH C046393

Tert-butylphenyl diphenyl phosphate results in decreased expression of mRNA:
- Angpt2, Batf3, Bcl2, Ccnd1, Clic6, Foxc2, Gli1, Hhip, Nrtn, Ptch1, Ptch2, Runx3, Thbd (PMID 32976586)
- Runx2, Sp7 (PMID 30561715)

Tert-butylphenyl diphenyl phosphate results in increased expression of mRNA:
- Agtr1a, Cytl1, Ihh, Pcsk6, Pde8b (PMID 32976586)

Tert-butylphenyl diphenyl phosphate affects the expression of mRNA:
- Sox9 (PMID 30561715)

Effects on cell and tissue processes:
- tert-butylphenyl diphenyl phosphate results in decreased cartilage development, in Fetus, Limb Buds (PMID 30561715)
- purmorphamine inhibits the reaction [tert-butylphenyl diphenyl phosphate results in decreased cartilage development involved in endochondral bone morphogenesis], in Limb Buds (PMID 32976586)
- tert-butylphenyl diphenyl phosphate results in decreased cartilage development involved in endochondral bone morphogenesis, in Limb Buds (PMID 32976586)
- purmorphamine inhibits the reaction [tert-butylphenyl diphenyl phosphate results in decreased cartilage morphogenesis], in Limb Buds (PMID 32976586)
- tert-butylphenyl diphenyl phosphate results in decreased cartilage morphogenesis, in Limb Buds (PMID 32976586)
- purmorphamine inhibits the reaction [tert-butylphenyl diphenyl phosphate results in decreased endochondral ossification], in Limb Buds (PMID 32976586)
- tert-butylphenyl diphenyl phosphate results in decreased endochondral ossification, in Limb Buds (PMID 32976586)
- tert-butylphenyl diphenyl phosphate results in decreased lysosome organization, in Leydig Cells, Cell Line, Tumor, Lysosomes (PMID 35135005)
- tert-butylphenyl diphenyl phosphate results in decreased lysosome organization, in Spermatogonia, Cell Line, Lysosomes (PMID 35135005)
- tert-butylphenyl diphenyl phosphate affects mitochondrion organization, in Leydig Cells, Cell Line, Tumor, Mitochondria (PMID 35135005)
- tert-butylphenyl diphenyl phosphate affects mitochondrion organization, in Spermatogonia, Cell Line (PMID 35135005)
- tert-butylphenyl diphenyl phosphate results in decreased ossification, in Fetus, Limb Buds (PMID 30561715)
- tert-butylphenyl diphenyl phosphate results in increased positive regulation of progesterone secretion, in Leydig Cells, Cell Line, Tumor (PMID 26794138)
- [tert-butylphenyl diphenyl phosphate results in increased positive regulation of reactive oxygen species biosynthetic process] which results in increased abundance of Reactive Oxygen Species, in Leydig Cells, Cell Line, Tumor (PMID 35135005)
- tert-butylphenyl diphenyl phosphate results in increased positive regulation of superoxide anion generation, in Leydig Cells, Cell Line, Tumor (PMID 26794138)
